Draxin: innate immunity interactions
Curated in InnateDB. Organism: Mus musculus.

- Complex of 291 interactors (physical association; G3bp1 rna, Mug1 rna, Sepsecs rna, Kif24 rna, Rtn3 rna, Tmem210 rna, Bpifb5 rna, Bcas1 rna, Mamld1 rna, 4933411K16Rik rna, Mfge8 rna, Tead3 rna, Cope rna, P4htm rna, Dnttip1 rna, Rab11fip2 rna, Dnajc10 rna, Src rna, Fbxo28 rna, Fstl4 rna, Mrpl15 rna, Zc3h10 rna, Mob3b rna, Mt4 rna, Bdkrb1 rna, Hmox1 rna, 6030452D12Rik rna, Ubr3 rna, Ikbke rna, Ctnna1 rna, Dcaf7 rna, Kndc1 rna, Camk1g rna, Dcaf5 rna, Hira rna, Ranbp2 rna, Kpnb1 rna, Mink1 rna, BC025446 rna, 1700019G17Rik rna, Ddx17 rna, Taar9 rna, Pgf rna, Mapk8ip2 rna, Rps2 rna, Slc25a4 rna, Chid1 rna, Slc25a1 rna, Pycrl rna, Tmprss3 rna, Gm6460 rna, Draxin rna, Tnxb rna, Fus rna, Rangap1 rna, Stk17b rna, Gtpbp6 rna, Fgfr4 rna, Miox rna, 2310061C15Rik rna, Tnrc6c rna, Nlrc5 rna, Epn1 rna, Dlst rna, Neu1 rna, Asb13 rna, Rere rna, Luc7l2 rna, Srsf1 rna, Ccnc rna, Ebf4 rna, Chd4 rna, Mknk2 rna, Hadh rna, Scarf2 rna, 2310036O22Rik rna, Acsf2 rna, Cxcr4 rna, Ddi2 rna, Mtch2 rna, Zfp692 rna, Ifngr2 rna, March6 rna, Rundc3a rna, Snhg3 rna, Kpna2 rna, Sox15 rna, BC005537 rna, Hdac10 rna, Pcsk7 rna, Npm3 rna, Pfkl rna, Gabarap rna, Serpina10 rna, Ddx51 rna, Sdk2 rna, Csnk1g2 rna, Pi4ka rna, Rnf115 rna, Sumo3 rna, Gnpat rna, Masp2 rna, Tbrg4 rna, Vamp2 rna, Sdf2l1 rna, Alg9 rna, Cth rna, Parvg rna, Tssk5 rna, Sh3rf1 rna, Zranb2 rna, Sec24c rna, Recql5 rna, Psmd6 rna, Parl rna, Rsl24d1 rna, Rnf5 rna, Mdn1 rna, Rab4b rna, Rexo1 rna, Thumpd3 rna, Atp13a2 rna, Pou2af1 rna, Timm23 rna, Chd3 rna, Tmbim6 rna, Ifrd2 rna, Srsf5 rna, Gnas rna, Smg5 rna, Hnrnpab rna, Mal rna, Pex19 rna, Srpr rna, Rnf4 rna, Olfr1163 rna, Traf2 rna, Bap1 rna, Aspa rna, Shisa5 rna, Acaca rna, Ddx50 rna, Olfr684 rna, Rbx1 rna, Coq6 rna, Dtnb rna, Eif4g1 rna, Morc2a rna, Opn5 rna, Anapc2 rna, Lrrc33 rna, Rabggtb rna, Pdia6 rna, Tcf3 rna, Glt8d1 rna, Wdr61 rna, Inhbb rna, Adnp2 rna, Ilf3 rna, Ubp1 rna, Ranbp3 rna, R3hdm1 rna, Mcm7 rna, Xrn2 rna, Hiat1 rna, Mcm4 rna, Pa2g4 rna, P2rx4 rna, Dand5 rna, Slc29a1 rna, Elovl1 rna, Ccna2 rna, Rbm38 rna, Dtymk rna, Appbp2 rna, ORF61 rna, Mef2d rna, Mkrn1 rna, Tkt rna, Ddx49 rna, Dgkz rna, Amy1 rna, Nat10 rna, Ankzf1 rna, Cabin1 rna, Ptp4a2 rna, Lactb2 rna, Pml rna, Imp3 rna, Polr2d rna, Bst2 rna, Emd rna, 2010204K13Rik rna, D4Wsu53e rna, Lrrc71 rna, Rcl1 rna, Arhgap23 rna, Ahcy rna, Bhlhe40 rna, Cyb5r1 rna, Bag3 rna, Ivns1abp rna, Lphn1 rna, Ak2 rna, Spcs3 rna, Tug1 rna, Nedd8 rna, B4galt1 rna, Pitpnm2 rna, 2410001C21Rik rna, Actc1 rna, Rasal1 rna, Rnf123 rna, TDPOZ1 rna, 1300001I01Rik rna, Xrcc6bp1 rna, Rer1 rna, Cyb5b rna, Pcnp rna, Stmn1 rna, Nup62 rna, Gna11 rna, Ncapd2 rna, Dpp7 rna, Vipas39 rna, Arfgap1 rna, Cd72 rna, Mll2 rna, Klhdc2 rna, Mll3 rna, Rmnd1 rna, 2810008D09Rik rna, Wdr77 rna, Slc35c2 rna, Tlk2 rna, Pdcd6 rna, Irf3 rna, Rgl2 rna, Rrnad1 rna, Clk1 rna, BC005624 rna, Zcchc17 rna, Fermt3 rna, Dync1li1 rna, Ing4 rna, Ace rna, Mettl22 rna, Tef rna, Dnaja3 rna, Pafah1b3 rna, Pdcd11 rna, Atp2a1 rna, Sall1 rna, Ctsa rna, Atg4d rna, Rbm6 rna, Slc25a12 rna, Psmb7 rna, Dctn2 rna, Ino80 rna, Chtop rna, Fbxl3 rna, Bmi1 rna, Csnk1d rna, Arl1 rna, Clcn4-2 rna, Tuba3a rna, Oxct1 rna, Trim25 rna, Tbc1d23 rna, Pnp rna, Mbtd1 rna, Trim11 rna, Akt3 rna, Kif1c rna, Prpsap1 rna, Smap2 rna, Larp1 rna, Olfr456 rna, Supt4h1 rna, Spata2 rna, Uhrf1bp1l rna, Sae1 rna). rna immunoprecipitation, B cell, spleen, PMID 23553835